2,5-diketocamphane 1,2-monooxygenase
Rhea reaction RHEA:33923

Enzyme classification: EC 1.14.14.108, 2,5-diketocamphane 1,2-monooxygenase
Equation: (1R,4R)-5-oxo-1,2-campholide = [(1R)-2,2,3-trimethyl-5-oxocyclopent-3-en-1-yl]acetate + H(+)
Left side:
- (1R,4R)-5-oxo-1,2-campholide [(−)-5-oxo-1,2-campholide]: CHEBI:18130; formula C10H14O3, charge 0; SMILES CC1(C)[C@H]2CC(=O)O[C@]1(C)CC2=O
Right side:
- [(1R)-2,2,3-trimethyl-5-oxocyclopent-3-en-1-yl]acetate [[(R)-2,2,3-trimethyl-5-oxocyclopent-3-en-1-yl]acetate]: CHEBI:64815; formula C10H13O3, charge -1; SMILES CC1=CC(=O)[C@H](CC(=O)[O-])C1(C)C
- H(+) [hydron]: CHEBI:15378; formula H, charge 1; SMILES [H+]
Reaction SMILES (left to right): CC1(C)[C@H]2CC(=O)O[C@]1(C)CC2=O>>CC1=CC(=O)[C@H](CC(=O)[O-])C1(C)C.[H+]
Status: approved, chemically balanced.
Cross-references: MetaCyc R544-RXN; KEGG R10022
Comment: This reaction can occur spontaneously.

Literature: PMID:23524667, PMID:3944058, PMID:8515237, PMID:21906366
